Type: complex
Organism: Homo sapiens

Targets:
1. [this complex] increases the expression of HES1 (indirect). PMID 22056382
2. [this complex] up-regulates NfKb-p65/p50 (complex) by phosphorylation. PMID 15489227, PMID 19609947
3. [this complex] down-regulates BAD by phosphorylation. PMID 23332762
4. [this complex] down-regulates the activity of BAD by phosphorylation at Ser25. PMID 23332762
5. [this complex] down-regulates the activity of CYLD by phosphorylation at Ser418. PMID 15870263
6. [this complex] down-regulates FOXO (protein family) by phosphorylation at Ser644. PMID 15084260
7. [this complex] destabilizes FOXO (protein family) by phosphorylation at Ser644. PMID 19188143
8. [this complex] destabilizes FOXO3 by phosphorylation at Ser644. PMID 19188143
9. [this complex] down-regulates FOXO3 by phosphorylation at Ser644. PMID 15084260
10. [this complex] down-regulates the activity of IKBKG by phosphorylation at Ser68, Ser85; target in [this complex]. PMID 17977820
11. [this complex] down-regulates [this complex] by phosphorylation. PMID 10195894
12. [this complex] down-regulates the activity of MTURN by phosphorylation at Ser58. PMID 28704656
13. [this complex] down-regulates NCOR2 by phosphorylation at Ser2407. PMID 15494311
14. [this complex] down-regulates NFKBIA by phosphorylation at Ser32, Ser36. PMID 9346241, PMID 21232017
15. [this complex] destabilizes NFKBIA by phosphorylation at Ser36. PMID 9346241
16. [this complex] acts, with unknown effect, on IKBKG by phosphorylation at Ser376, Ser43; target in [this complex]. PMID 12657630, PMID 17977820

Regulator: IKK-complex
Identifier: SIGNOR-C14
Members: IKBKB, CHUK, IKBKG